Evidence of A
Actinobaculum massiliense Proteome Profiled in Polymicrobial Urethral Catheter Biofilms. Yanbao Yu, et al. Proteomes. 2018 Dec;6(4):52. PMC6314084, F5

Evidence of A. massiliense mixed acid fermentation pathways utilizing xylose in vivo. The protein entities have acronyms/names as explained in the legend of . The metabolite names are given in black, blue arrows show an enzymatic activity, black arrows a transport activity, and hatched blue arrows a multi-step metabolic pathway unresolved for this bacterial species. We provide approximate abundance values of in vivo detected proteins using circles (shown behind their names). The darker the fill color, the higher the average abundance level of a protein in in vivo datasets. Acronyms: MAF, mixed acid fermentation; DHAP, dihydroxyacetone phosphate; P, phosphate.

Candidate Homo sapiens genes, from OCR of the figure and alias matching: ENO2, ENO3, ENO4, ENO1, MAF, PRKG1
